Left side:
- N-(acetyl)-sphing-4-enine-1-phosphate [N-acetylsphingosine 1-phosphate(2−)] (inside): CHEBI:85375; formula C20H38NO6P, charge -2; SMILES CCCCCCCCCCCCC/C=C/[C@@H](O)[C@H](COP(=O)([O-])[O-])NC(C)=O
Right side:
- N-(acetyl)-sphing-4-enine-1-phosphate [N-acetylsphingosine 1-phosphate(2−)] (outside): CHEBI:85375; formula C20H38NO6P, charge -2; SMILES CCCCCCCCCCCCC/C=C/[C@@H](O)[C@H](COP(=O)([O-])[O-])NC(C)=O
Reaction SMILES (left to right): CCCCCCCCCCCCC/C=C/[C@@H](O)[C@H](COP(=O)([O-])[O-])NC(C)=O>>CCCCCCCCCCCCC/C=C/[C@@H](O)[C@H](COP(=O)([O-])[O-])NC(C)=O
Status: approved, transport across a membrane, chemically balanced.

Literature: PMID:23863933

These participants make up RHEA:45696: N-(acetyl)-sphing-4-enine-1-phosphate(in) = N-(acetyl)-sphing-4-enine-1-phosphate(out)
Specific form of: an N-acylsphing-4-enine 1-phosphate(in) = an N-acylsphing-4-enine 1-phosphate(out) (RHEA:38955)
